2-oxoglutarate/L-arginine monooxygenase/decarboxylase (succinate-forming)
Rhea reaction RHEA:31535

Enzyme classification: EC 1.14.20.7, 2-oxoglutarate/L-arginine monooxygenase/decarboxylase (succinate-forming)
Equation: L-arginine + 2-oxoglutarate + O2 = guanidine + L-glutamate 5-semialdehyde + succinate + CO2
Left side:
- L-arginine [L-argininium(1+)]: CHEBI:32682; formula C6H15N4O2, charge 1; SMILES NC(=[NH2+])NCCC[C@H]([NH3+])C(=O)[O-]
- 2-oxoglutarate [2-oxoglutarate(2−)]: CHEBI:16810; formula C5H4O5, charge -2; SMILES O=C([O-])CCC(=O)C(=O)[O-]
- O2 [dioxygen]: CHEBI:15379; formula O2, charge 0; SMILES O=O
Right side:
- guanidine [guanidinium]: CHEBI:30087; formula CH6N3, charge 1; SMILES NC(N)=[NH2+]
- L-glutamate 5-semialdehyde [L-glutamic 5-semialdehyde zwitterion]: CHEBI:58066; formula C5H9NO3, charge 0; SMILES [NH3+][C@@H](CCC=O)C(=O)[O-]
- succinate [succinate(2−)]: CHEBI:30031; formula C4H4O4, charge -2; SMILES O=C([O-])CCC(=O)[O-]
- CO2 [carbon dioxide]: CHEBI:16526; formula CO2, charge 0; SMILES O=C=O
Reaction SMILES (left to right): NC(=[NH2+])NCCC[C@H]([NH3+])C(=O)[O-].O=C([O-])CCC(=O)C(=O)[O-].O=O>>NC(N)=[NH2+].[H]C(=O)CC[C@H]([NH3+])C(=O)[O-].O=C([O-])CCC(=O)[O-].O=C=O
Status: approved, chemically balanced.
Cross-references: MetaCyc RXN-13396; KEGG R09785
Comment: Multi-step reaction: RHEA:31531 and RHEA:31527

Enzymes curated in Swiss-Prot (6 proteins, 6 organisms):
- Pseudomonas amygdali pv. sesami (Pseudomonas syringae pv. sesami): efe, 2-oxoglutarate-dependent ethylene/succinate-forming enzyme (Q9Z377)
- Pseudomonas cannabina: efe, 2-oxoglutarate-dependent ethylene/succinate-forming enzyme (Q7BS31)
- Pseudomonas savastanoi pv. glycinea (Pseudomonas syringae pv. glycinea): efe, 2-oxoglutarate-dependent ethylene/succinate-forming enzyme (Q7BS32)
- Pseudomonas savastanoi pv. phaseolicola (Pseudomonas syringae pv. phaseolicola): efe, 2-oxoglutarate-dependent ethylene/succinate-forming enzyme (P32021)
- Pseudomonas syringae pv. pisi: efe, 2-oxoglutarate-dependent ethylene/succinate-forming enzyme (Q9Z3T0)
- Ralstonia nicotianae (strain ATCC BAA-1114 / GMI1000) (Ralstonia solanacearum): efe, 2-oxoglutarate-dependent ethylene/succinate-forming enzyme (Q8XPV7)

Literature: PMID:1445325, PMID:1445291, PMID:1770346
